ydaF to ydaG operon
Bacillus subtilis 168, SubtiWiki

Genes in order:
1. ydaF (BSU_04210): unknown
2. ydaG (BSU_04220): putative pyridoxamine 5'-phosphate oxidase

Activated by: mgsR
Sigma factor: sigB
